Reaction: NADH + H+ + 2-Oxoadipate <-> NAD+ + 2-Hydroxyadipate (SABIO-RK)

Geobacillus stearothermophilus: L-lactate dehydrogenase (EC 1.1.1.27), ldh (P00344). Source: Improved specificity toward substrates with positively charged side chains by site-directed mutagenesis of the L-lactate dehydrogenase of Bacillus stearothermophilus (PMID 7703235).
  H+ + 2-Oxoadipate + NADH => NAD+ + 2-Hydroxyadipate; Km(2-Oxoadipate) 0.0047 ± 0.0009 M, concentration(2-Oxoadipate) 0.00094 to 0.0235 M, kcat/Km(2-Oxoadipate) 680 M^-1 s^-1, concentration(NADH) 0.0002 M, kcat 3.2 ± 0.3 s^-1
  H+ + NADH + 2-Oxoadipate => 2-Hydroxyadipate + NAD+; kcat/Km(2-Oxoadipate) 1200 M^-1 s^-1, concentration(NADH) 0.0002 M, Km(2-Oxoadipate) 0.003 ± 0.0002 M, kcat 3.6 ± 0.1 s^-1, concentration(2-Oxoadipate) 0.0006 to 0.015 M
  NADH + H+ + 2-Oxoadipate => 2-Hydroxyadipate + NAD+; recombinant; pH 6, 25 °C; concentration(NADH) 0.0002 M, kcat/Km(2-Oxoadipate) 3300 M^-1 s^-1, kcat 5.3 ± 0.2 s^-1, Km(2-Oxoadipate) 0.0016 ± 0.0001 M, concentration(2-Oxoadipate) 0.00032 to 0.008 M